Organism: Geobacter sp. (strain M21)

Sub-pathway: 5-aminolevulinate from L-glutamyl-tRNA(Glu)
Step 1 of 2: Glutamyl-tRNA reductase, gene hemA (GM21_0407), UniProt C6DYY7, EC 1.2.1.70
  (S)-4-amino-5-oxopentanoate + tRNA(Glu) + NADP(+) = L-glutamyl-tRNA(Glu) + NADPH + H(+) [RHEA:12344]
  Function: Catalyzes the NADPH-dependent reduction of glutamyl-tRNA(Glu) to glutamate 1-semialdehyde (GSA).
  Evidence for the pathway: by sequence model

Sub-pathway: coproporphyrinogen-III from 5-aminolevulinate
Step 2 of 4: Porphobilinogen deaminase, gene hemC (GM21_0408), UniProt C6DYY8, EC 2.5.1.61
  4 porphobilinogen + H2O = hydroxymethylbilane + 4 NH4(+) [RHEA:13185]
  Cofactors: dipyrromethane
  Evidence for the pathway: by sequence model
Step 4 of 4: Uroporphyrinogen decarboxylase, gene hemE (GM21_0015), UniProt C6E7R9, EC 4.1.1.37
  uroporphyrinogen III + 4 H(+) = coproporphyrinogen III + 4 CO2 [RHEA:19865]
  Location: Cytoplasm
  Evidence for the pathway: by sequence model

Pathway: protoporphyrin-IX biosynthesis (porphyrin-containing compound metabolism) in Geobacter sp. (strain M21).
